SCRT1: pathway-derived functional interactions
Reactome functional interaction network. Organism: Homo sapiens.

SCRT1 is acted on by [expression control] REST.